Pathway: AMP biosynthesis via salvage pathway
Organism: Chlamydia muridarum (strain MoPn / Nigg)

Class: Purine metabolism

Sub-pathway: AMP from ADP
Step 1 of 1: Adenylate kinase, gene adk (TC_0404), UniProt Q9PKR0, EC 2.7.4.3
  AMP + ATP = 2 ADP [RHEA:12973]
  Location: Cytoplasm
  Evidence for the pathway: by sequence model
